A compound

## Properties
Formula: C11H19NO9
Exact mass: 309.1060
Mol weight: 309.27

## Reactions
this compound <=> N-Acetyl-D-mannosamine + Pyruvate (R12768, EC 4.1.3.3)
N-Acetyl-alpha-neuraminate <=> this compound (R12769, EC 5.1.3.24)
this compound <=> N-Acetyl-beta-neuraminate (R12770, EC 5.1.3.24)

The compound described above: Aceneuramate
KEGG compound C22382
Also called: Aceneuramic acid

## Comment
N-Acetylneuraminate (pyranose)
Same as: D11016

## Cross-references
CAS: 131-48-6
PubChem: 497619742
PDB-CCD: SI3[PDBj]
